Relations of Homo sapiens TRIM45 in Comparative Toxicogenomics Database, through Pathway Commons
This database curates links between chemicals and genes. Its gene-to-gene pairs are inferred by rule, often only because both genes are linked to the same chemical, so the cited papers may not show a direct effect.

TRIM45 has its expression controlled by PPARA [PMID 19710929].
TRIM45 is affected by 17beta-estradiol [PMID 31614463]; N(alpha)-methyl-L-tryptophan [PMID 31054353]; Resveratrol [PMID 23557933]; Vincristine [PMID 23649840]; acrylamide [PMID 32763439]; all-trans-retinoic acid [PMID 23724009]; benzo[a]pyrene [PMID 27901495, 32234424]; cisplatin [PMID 27392435]; crocidolite asbestos [PMID 29523930]; cyclosporin A [PMID 27989131]; gallic acid [PMID 34408198]; methyl methanesulfonate [PMID 23649840]; nickel atom [PMID 24768652, 25583101]; pirinixic acid [PMID 19710929]; urethane [PMID 28818685]; valproic acid [PMID 23179753, 25979313, 27188386].